Data on one enzyme class from the literature (BRENDA)
Reaction: Cleavage of a beta-linked Asp residue from the N-terminus of a polypeptide
Natural substrates and products in Escherichia coli: does not appear to be involved in glutathione metabolism [Gary 1995]
Substrates and products in Escherichia coli: beta-Asp-Leu + H2O -> Asp + Leu [Gary 1995, Marti-Arbona 2005]; little or no activity towards L-isoaspartyl-glycine or L-isoaspartyl-L-histidine, gamma-L-glutamyl-L-leucine, gamma-L-glutamyl-glycine, gamma-L-glutamyl-L-cysteine, gamma-L-glutamyl-L-histidine [Gary 1995]; iso-Asp-Gly + H2O -> ? [Jozic 2003]; iso-Asp-Leu + H2O -> ? (best substrate) [Jozic 2003]; alpha-Asp-Leu + H2O -> L-Asp + L-Leu [Marti-Arbona 2005]; beta-Asp-Ala + H2O -> Asp + Ala [Marti-Arbona 2005]; beta-Asp-Gly + H2O -> Asp + Gly [Marti-Arbona 2005]; beta-Asp-His + H2O -> Asp + His [Marti-Arbona 2005]; beta-Asp-Lys + H2O -> Asp + Lys [Marti-Arbona 2005]; beta-Asp-Phe + H2O -> Asp + Phe [Marti-Arbona 2005]; energetics of isoaspartyl dipeptidase reaction. Dispersion is included in the modeling of the enzymatic reaction [Zhang 2015]
Metals and ions in Escherichia coli: Zinc (two catalytic zinc ions are surrounded by four His) [Jozic 2003]; Zinc (a binuclear zinc center is located in each subunit at the C-terminal end of the (beta,alpha)8-barrel. Ligands to the binuclear metal center include His68, His70, His201, His230, Asp285. The two zincs are bridged by a carboxylated lysine residue Lys162 and a solvent molecule) [Thoden 2003]; the active site consists of a binuclear metal center positioned at the C-terminal end of a (beta/alpha)8-barrel domain [Marti-Arbona 2005]
Inhibitors (-) in Escherichia coli: Asp-PSI[PO2CH2]-LeuOH [Jozic 2003]
KM in Escherichia coli: 0.8 mM for beta-aspartyl-L-leucine [Gary 1995]; 0.09 mM for beta-Asp-Leu (Ni/Ni reconstituted enzyme, pH 8.1, 30°C) [Marti-Arbona 2005]; 0.23 mM for beta-Asp-Phe (wild-type enzyme, pH 8.1, 30°C) [Marti-Arbona 2005]; 0.36 mM for beta-Asp-Leu (Cd/Cd reconstituted enzyme, pH 8.1, 30°C) [Marti-Arbona 2005]; 0.5 mM for beta-Asp-Leu (mutant enzyme D285A, pH 8.1, 30°C) [Marti-Arbona 2005]; 0.62 mM for beta-Asp-Leu (Co/Co reconstituted enzyme, pH 8.1, 30°C) [Marti-Arbona 2005]; 0.8 mM for beta-Asp-Leu (mutant enzyme E77Q, pH 8.1, 30°C) [Marti-Arbona 2005]; 0.91 mM for beta-Asp-Lys (wild-type enzyme, pH 8.1, 30°C) [Marti-Arbona 2005]; 0.98 mM for beta-Asp-Leu (mutant enzyme D285N, pH 8.1, 30°C) [Marti-Arbona 2005]; 1.02 mM for beta-Asp-Leu (wild-type enzyme, pH 8.1, 30°C) [Marti-Arbona 2005]; 1.02 mM for beta-Asp-Leu (Zn/Zn reconstituted enzyme, pH 8.1, 30°C) [Marti-Arbona 2005]; 1.4 mM for beta-Asp-Leu (mutant enzyme Y137F, pH 8.1, 30°C) [Marti-Arbona 2005]; 1.7 mM for beta-Asp-Leu (mutant enzyme Y137A, pH 8.1, 30°C) [Marti-Arbona 2005]; 2.7 mM for beta-Asp-Leu (mutant enzyme S289A, pH 8.1, 30°C) [Marti-Arbona 2005]; 3.7 mM for beta-Asp-His (wild-type enzyme, pH 8.1, 30°C) [Marti-Arbona 2005]; 3.7 mM for beta-Asp-Ala (wild-type enzyme, pH 8.1, 30°C) [Marti-Arbona 2005]; 5 mM for alpha-Asp-Leu (wild-type enzyme, pH 8.1, 30°C) [Marti-Arbona 2005]; 6.9 mM for beta-Asp-Leu (mutant enzyme E77D, pH 8.1, 30°C) [Marti-Arbona 2005]; 18 mM for beta-Asp-Gly (wild-type enzyme, pH 8.1, 30°C) [Marti-Arbona 2005]; 20 mM for beta-Asp-Leu (mutant enzyme R233K, pH 8.1, 30°C) [Marti-Arbona 2005]; 34 mM for beta-Asp-Leu (mutant enzyme R169K, pH 8.1, 30°C) [Marti-Arbona 2005]
kcat in Escherichia coli: 0.00062 s-1 for beta-Asp-Leu (mutant enzyme D285A, pH 8.1, 30°C) [Marti-Arbona 2005]; 0.0051 s-1 for beta-Asp-Leu (mutant enzyme E77D, pH 8.1, 30°C) [Marti-Arbona 2005]; 0.0056 s-1 for beta-Asp-Leu (mutant enzyme E77Q, pH 8.1, 30°C) [Marti-Arbona 2005]; 0.017 s-1 for beta-Asp-Leu (mutant enzyme D285N, pH 8.1, 30°C) [Marti-Arbona 2005]; 0.18 s-1 for beta-Asp-Leu (mutant enzyme Y137F, pH 8.1, 30°C) [Marti-Arbona 2005]; 0.19 s-1 for beta-Asp-Leu (mutant enzyme Y137A, pH 8.1, 30°C) [Marti-Arbona 2005]; 0.93 s-1 for beta-Asp-Gly (wild-type enzyme, pH 8.1, 30°C) [Marti-Arbona 2005]; 9 s-1 for beta-Asp-Leu (mutant enzyme R169K, pH 8.1, 30°C) [Marti-Arbona 2005]; 9 s-1 for beta-Asp-Leu (mutant enzyme S289A, pH 8.1, 30°C) [Marti-Arbona 2005]; 9.2 s-1 for beta-Asp-Leu (Ni/Ni reconstituted enzyme, pH 8.1, 30°C) [Marti-Arbona 2005]; 11.9 s-1 for beta-Asp-Leu (Cd/Cd reconstituted enzyme, pH 8.1, 30°C) [Marti-Arbona 2005]; 13 s-1 for beta-Asp-Leu (mutant enzyme R233K, pH 8.1, 30°C) [Marti-Arbona 2005]; 15.7 s-1 for alpha-Asp-Leu (wild-type enzyme, pH 8.1, 30°C) [Marti-Arbona 2005]; 16.9 s-1 for beta-Asp-Phe (wild-type enzyme, pH 8.1, 30°C) [Marti-Arbona 2005]; 20.8 s-1 for beta-Asp-His (wild-type enzyme, pH 8.1, 30°C) [Marti-Arbona 2005]; 34 s-1 for beta-Asp-Leu (Co/Co reconstituted enzyme, pH 8.1, 30°C) [Marti-Arbona 2005]; 58 s-1 for beta-Asp-Lys (wild-type enzyme, pH 8.1, 30°C) [Marti-Arbona 2005]; 104 s-1 for beta-Asp-Leu (wild-type enzyme, pH 8.1, 30°C) [Marti-Arbona 2005]; 104 s-1 for beta-Asp-Leu (Zn/Zn reconstituted enzyme, pH 8.1, 30°C) [Marti-Arbona 2005]; 213 s-1 for beta-Asp-Ala (wild-type enzyme, pH 8.1, 30°C) [Marti-Arbona 2005]
Localisation in Escherichia coli: cytosol [Gary 1995]
Variants in Escherichia coli: D285A (kcat/Km for beta-Asp-Leu is 85000fold lower than wild-type value) [Marti-Arbona 2005]; D285N (kcat/Km for beta-Asp-Leu is 5667fold lower than wild-type value) [Marti-Arbona 2005]; E77D (kcat/Km for beta-Asp-Leu is 137837fold lower than wild-type value) [Marti-Arbona 2005]; E77Q (kcat/Km for beta-Asp-Leu is 14571fold lower than wild-type value) [Marti-Arbona 2005]; R169K (kcat/Km for beta-Asp-Leu is 378fold lower than wild-type value) [Marti-Arbona 2005]; R169M (kcat/Km for beta-Asp-Leu is 1672131fold lower than wild-type value) [Marti-Arbona 2005]; R233K (kcat/Km for beta-Asp-Leu is 192fold lower than wild-type value) [Marti-Arbona 2005]; R233M (kcat/Km for beta-Asp-Leu is 170fold lower than wild-type value) [Marti-Arbona 2005]; S289A (kcat/Km for beta-Asp-Leu is 30000fold lower than wild-type value) [Marti-Arbona 2005]; Y137A (kcat/Km for beta-Asp-Leu is 927fold lower than wild-type value) [Marti-Arbona 2005]; Y137F (kcat/Km for beta-Asp-Leu is 850fold lower than wild-type value) [Marti-Arbona 2005]; T179A does not undergo autoprocessing [Michalska 2008]
Subunits in Escherichia coli: the quarternary structure of the enzyme is octameric and can be described as a tetramer od dimers. Each subunit folds into two distinct domains [Jozic 2003]; tetramer (the enzyme is dimer of heterodimers (alphabeta)2) [Michalska 2005]
Molecular weight in Escherichia coli: 320000 Da (gel filtration) [Thoden 2003]; 33000 SDS-PAGE, intact precursor molecule, 19000 + 14000 (native protein) after autoproteolysis [Michalska 2008]
Crystal structure in Escherichia coli: sitting drop vapor diffusion method, crystal structure in the absence and presence of the phosphinic inhibitor Asp-PSI[PO2CH2]-LeuOH [Jozic 2003]; hanging drop method of vapor diffusion, the best crystals are observed growing at 25°C from 10% poly(ethylene glycol)8000, 100 mM homopipes, pH 5, in the presence of MgCl2 [Thoden 2003]; hanging-drop vapour-diffusion method, crystal structure of EcAIII at 1.65 A resolution [Prahl 2004]; hanging drop vapor diffusion method. X-ray crystal structure of the D285N mutant complexed with beta-Asp-His [Marti-Arbona 2005]; hanging drop vapor diffusion method, 1.9 A resolution [Michalska 2005]
Substrates and products in Colwellia psychrerythraea: alpha-Asp-Leu + H2O -> Asp + Leu [Park 2017]; beta-Ala-Ala + H2O -> Ala + Ala [Park 2017]; beta-Asp-Ala + H2O -> Asp + Ala [Park 2017]; beta-Asp-Gly + H2O -> Asp + Gly [Park 2017]; beta-Asp-His + H2O -> Asp + His [Park 2017]; beta-Asp-Leu + H2O -> Asp + Leu [Park 2017]; beta-Asp-Lys + H2O -> Asp + Lys [Park 2017]; beta-Asp-Phe + H2O -> Asp + Phe [Park 2017]
KM in Colwellia psychrerythraea: 0.49 mM for beta-Asp-Phe (pH 8.0, 30°C) [Park 2017]; 0.71 mM for beta-Asp-Leu (pH 8.0, 30°C) [Park 2017]; 0.93 mM for beta-Ala-Ala (pH 8.0, 30°C) [Park 2017]; 1.1 mM for beta-Asp-Lys (pH 8.0, 30°C) [Park 2017]; 1.2 mM for beta-Asp-Ala (pH 8.0, 30°C) [Park 2017]; 4.7 mM for beta-Asp-Gly (pH 8.0, 30°C) [Park 2017]; 5.3 mM for beta-Asp-His (pH 8.0, 30°C) [Park 2017]; 6.9 mM for alpha-Asp-Leu (pH 8.0, 30°C) [Park 2017]
kcat in Colwellia psychrerythraea: 74 s-1 for beta-Asp-His (pH 8.0, 30°C) [Park 2017]; 89 s-1 for alpha-Asp-Leu (pH 8.0, 30°C) [Park 2017]; 145 s-1 for beta-Asp-Phe (pH 8.0, 30°C) [Park 2017]; 164 s-1 for beta-Asp-Leu (pH 8.0, 30°C) [Park 2017]; 166 s-1 for beta-Asp-Ala (pH 8.0, 30°C) [Park 2017]; 181 s-1 for beta-Asp-Gly (pH 8.0, 30°C) [Park 2017]; 256 s-1 for beta-Asp-Lys (pH 8.0, 30°C) [Park 2017]
kcat/KM in Colwellia psychrerythraea: 13 mM-1 s-1 for alpha-Asp-Leu (pH 8.0, 30°C) [Park 2017]; 14 mM-1 s-1 for beta-Asp-His (pH 8.0, 30°C) [Park 2017]; 38 mM-1 s-1 for beta-Asp-Gly (pH 8.0, 30°C) [Park 2017]; 140 mM-1 s-1 for beta-Asp-Ala (pH 8.0, 30°C) [Park 2017]; 230 mM-1 s-1 for beta-Asp-Lys (pH 8.0, 30°C) [Park 2017]; 230.9 mM-1 s-1 for beta-Asp-Leu (pH 8.0, 30°C) [Park 2017]; 300 mM-1 s-1 for beta-Asp-Phe (pH 8.0, 30°C) [Park 2017]
Function in Colwellia psychrerythraea: the enzyme catalyzes the hydrolysis of an isoaspartyl dipeptide-like moiety, which can be inappropriately formed in proteins, between the beta-carboxyl group side chain of Asp and the amino group of the following amino acid [Park 2017]
Variants in Colwellia psychrerythraea: E166A (the mutant exhibits a complete loss of activity and a considerable decrease in melting temperature) [Park 2017]; E166K (the mutant exhibits a complete loss of activity and a considerable decrease in melting temperature) [Park 2017]; E80Q (the mutant has no catalytic activity toward beta-Asp-Leu, but its CD spectra and denaturation temperature are similar to wild-type, indicating that this mutation affects catalytic activity but not the overall folding and integrity of the enzyme) [Park 2017]; Y140F (the mutant has a significant reduction rate of catalysis confirming that this tyrosine residue is important for enzymatic catalysis. It shows less than 10% catalytic activity toward beta-Asp-Leu and the CD spectrum is not significantly different to the wild-type enzyme. Unlike the wild-type enzyme and the other mutants Y140F has a tendency to aggregate during purification and storage, but soluble Y140F is the most thermally stable) [Park 2017]
Subunits in Colwellia psychrerythraea: octamer (crystallographic data, the enzyme forms an octamer with two Zn2+ ions in the active site) [Park 2017]
pH optimum in Colwellia psychrerythraea: 8-8.5 [Park 2017]
pH range in Colwellia psychrerythraea: 7.5-9 (pH 7.5: about 35% of maximal activity, pH 9.0: about 20% of maximal activity) [Park 2017]
Temperature optimum in Colwellia psychrerythraea: 45 °C [Park 2017]
Temperature range in Colwellia psychrerythraea: 30-50 °C (30°C: about 60% of maximal activity, 50°C: about 70% of maximal activity) [Park 2017]
Thermal stability in Colwellia psychrerythraea: 60 °C (completely inactivated) [Park 2017]; 66 °C (denaturation temperature, mutant enzyme E166K) [Park 2017]; 71 °C (denaturation temperature, mutant enzyme E166A) [Park 2017]; 81 °C (denaturation temperature, wild-type enzyme) [Park 2017]; 85 °C (denaturation temperature, mutant enzyme E80Q) [Park 2017]; 89 °C (denaturation temperature, mutant enzyme Y140F) [Park 2017]
Stability in Colwellia psychrerythraea: thermostable, probably owing to its octameric structure [Park 2017]
Crystal structure in Colwellia psychrerythraea: structures of the isoaspartyl dipeptidase from Colwellia psychrerythraea, both ligand-free and that complexed with beta-isoaspartyl lysine, at 1.85 A and 2.33 A resolution, respectively. In both structures, the enzyme forms an octamer with two Zn2+ ions in the active site [Park 2017]
Cloning in Colwellia psychrerythraea: expression in Escherichia coli BL21 (DE3) [Park 2017]
Substrates and products in Rattus norvegicus: Asp-Gly-Ala + H2O -> Asp + Gly-Ala (55% of the activity with beta-aspartylglycine) [Haley 1970]; Asp-Gly-Val + H2O -> Asp + Gly-Val (13% of the activity with beta-aspartylglycine) [Haley 1970]; beta-Asp-Ala + H2O -> Asp + Ala (51% of the activity with beta-aspartylglycine) [Haley 1970]; beta-Asp-Gly + H2O -> Asp + Gly [Haley 1970]; beta-Asp-Gly-Gly + H2O -> Asp + Gly-Gly (95% of the activity with beta-aspartylglycine) [Haley 1970]; beta-Asp-Ile + H2O -> Asp + Ile (37% of the activity with beta-aspartylglycine) [Haley 1970]; beta-Asp-Leu + H2O -> Asp + Leu (59-65% of the activity with beta-aspartylglycine) [Haley 1970]; beta-Asp-Met + H2O -> Asp + Met (82% of the activity with beta-aspartylglycine) [Haley 1970]; beta-Asp-Ser + H2O -> Asp + Ser (47-56% of the activity with beta-aspartylglycine) [Haley 1970]; beta-Asp-Thr + H2O -> Asp + Thr (29% of the activity with beta-aspartylglycine) [Haley 1970]; beta-Asp-Val + H2O -> Asp + Val (28% of the activity with beta-aspartylglycine) [Haley 1970]
Activators (+) in Rattus norvegicus: 2-mercaptoethanol (slight activation) [Haley 1970]
Inhibitors (-) in Rattus norvegicus: p-hydroxymercuribenzoate [Haley 1970]
Specific activity in Rattus norvegicus: 0.007 µmol/min/mg [Haley 1970]
Source tissue in Rattus norvegicus: brain [Haley 1970]; cardiac muscle [Haley 1970]; kidney [Haley 1970]; liver [Haley 1970]; lung [Haley 1970]; skeletal muscle [Haley 1970]
pH optimum in Rattus norvegicus: 7-9 (Tris-HCl buffer) [Haley 1970]; 7.5-8 (sodium phosphate buffer) [Haley 1970]
Stability in Rattus norvegicus: stability is dependent on the presence of sodium ions [Haley 1970]; stable to freezing and thawing in 0.01 M sodium phosphate buffer [Haley 1970]; unstable to dialysis against water or 0.01 M Tris-HCl buffer, pH 8.0, if 0.01 M NaCl is included in the dialysis solution, 80% of the activity is recovered [Haley 1970]
Storage in Rattus norvegicus: room temperature, stable for 5 days [Haley 1970]
Natural substrates and products in Lupinus luteus: L-asparagine + H2O -> L-aspartate + NH3 [Borek 2004]; the enzyme shows both isoaspartyl dipeptidase and L-asparaginase activities. Identification of Thr193 in enzyme LlA as the catalytic nucleophile and classification of the enzyme as Ntn-hydrolase [Borek 2004]
Substrates and products in Lupinus luteus: beta-L-aspartyl-L-leucine + H2O -> ? [Borek 2004]; no activity with L-glutamine, L-asparagine amide, L-aspartic acid amide, glycyl-L-asparagine, and N4-(beta-N-acetylglucosaminyl)-L-asparagine [Borek 2004]
Metals and ions in Lupinus luteus: the enzyme is potassium-independent [Borek 2004]
Inhibitors (-) in Lupinus luteus: Zn2+ (inhibits autoproteolysis, other divalent cations than Zn2+ have no effect on the process) [Borek 2004]
KM in Lupinus luteus: 0.136 mM for beta-L-aspartyl-L-leucine (pH 7.5, 22°C) [Borek 2004]
kcat in Lupinus luteus: 0.813 s-1 for beta-L-aspartyl-L-leucine (pH 7.5, 22°C) [Borek 2004]
kcat/KM in Lupinus luteus: 5.98 mM-1 s-1 for beta-L-aspartyl-L-leucine (pH 7.5, 22°C) [Borek 2004]
Function in Lupinus luteus: evolution (the enzyme belongs to the N-terminal nucleophile hydrolase family) [Borek 2004]
Subunits in Lupinus luteus: heterodimer (alphabeta, 1 * 23000, alpha-subunit + 1 * 14000, beta-subunit, SDS-PAGE, 1 * 22893, His-tagged alpha-subunit + 1 * 13605, beta-subunit, mass spectrometry) [Borek 2004]
Molecular weight in Lupinus luteus: 75000 Da (about, recombinant His-tagged enzyme, gel filtration) [Borek 2004]
pH optimum in Lupinus luteus: 7.5 (assay at) [Borek 2004]
Temperature optimum in Lupinus luteus: 22 °C (assay at room temperature) [Borek 2004]
Thermal stability in Lupinus luteus: 60 °C (purified recombinant His-tagged enzyme, stable up to) [Borek 2004]
Cloning in Lupinus luteus: DNA and amino acid sequence determination and analysis, sequence comparisons and phylogenetic analysis, recombinant expression of N-terminally His-tagged enzyme in Escherichia coli strain BL21(DE3)pLysS [Borek 2004]
Purification in Lupinus luteus: recombinant His-tagged enzyme in Escherichia coli strain BL21(DE3)pLysS by nickel affinity chromatography and gel filtration [Borek 2004]
Substrates and products in Homo sapiens: beta-L-Asp-L-Ala + H2O -> L-Asp + L-Ala [Cantor 2009]; beta-L-Asp-L-Leu + H2O -> L-Asp + L-Leu [Cantor 2009]; beta-L-Asp-L-Lys + H2O -> L-Asp + L-Lys [Cantor 2009]; beta-L-Asp-L-Phe + H2O -> L-Asp + L-Phe [Cantor 2009]; beta-L-Asp-L-Phe methyl ester + H2O -> L-Asp + L-Phe methyl ester [Cantor 2009]; L-Asp beta-methyl ester + H2O -> L-Asp + methanol [Cantor 2009]; L-aspartic acid beta-(7-amido-4-methylcoumarin) + H2O -> L-aspartic acid + 7-amino-4-methylcoumarin [Cantor 2009]
Variants in Homo sapiens: T168A (mutant does not show enzymatic activity) [Cantor 2009]
Molecular weight in Homo sapiens: 14550 Da (mass spectroscopy, beta-subunit) [Cantor 2009]; 18000 Da (Western blot, reducing conditions, detected in soluble and insoluble fractions) [Cantor 2009]; 18500 Da (mass spectroscopy, alpha-subunit) [Cantor 2009]; 33000 Da (Western blot, reducing conditions, detected in soluble and insoluble fractions) [Cantor 2009]; 33020 Da (mass spectroscopy, precursor enzyme) [Cantor 2009]
pH optimum in Homo sapiens: 7.4 (assay at) [Cantor 2009]
Temperature optimum in Homo sapiens: 37 °C (assay at) [Cantor 2009]
Cloning in Homo sapiens: expressed as a His-tagged fusion protein in Escherichia coli [Cantor 2009]
Purification in Homo sapiens: using Ni-NTA chromatography. hASRGL1 purification by immobilized metal ion affinity chromatography yields 30 mg of protein/l with a purity of more than 90% as determined by SDS-PAGE [Cantor 2009]
Substrates and products in Cavia porcellus: beta-Asp-Phe + H2O -> L-Asp + L-Phe [Schalk 2014]; enzyme additionally acts as an asparaginase, EC 3.5.1.1 [Schalk 2014]
KM in Cavia porcellus: 0.41 mM for beta-Asp-Phe (pH 7.5, 37°C) [Schalk 2014]
kcat in Cavia porcellus: 1.98 s-1 for beta-Asp-Phe (pH 7.5, 37°C) [Schalk 2014]
kcat/KM in Cavia porcellus: 4.83 mM-1 s-1 for beta-Asp-Phe (pH 7.5, 37°C) [Schalk 2014]
Post-translational modification in Cavia porcellus: proteolytic modification (inactive precursor undergoes a self-activation process, converting it from an uncleaved precursor of 35000 Da into alpha- and beta-subunits of 20000 and 15000 Da, respectively. Glycine stimulates cleavage in a dose-dependent manner) [Schalk 2014]
Molecular weight in Cavia porcellus: 15000 Da (beta-subunit, SDS-PAGE) [Schalk 2014]; 20000 Da (alpha-subunit, SDS-PAGE) [Schalk 2014]; 35000 Da (inactive precursor, SDS-PAGE) [Schalk 2014]
Crystal structure in Cavia porcellus: uncleaved (inactive) as well as the cleaved (active), aspartate-bound structures. Cleavage does not greatly alter the overall structure of the enzyme with the exception of the conformational change in the conserved HGG loop that coincides with cleavage [Schalk 2014]
Cloning in Cavia porcellus: expression in Escherichia coli [Schalk 2014]
Application in Cavia porcellus: medicine (isoform ASRGL1 is not the asparaginase responsible for the antitumor effects elicited by treatment with guinea pig serum) [Schalk 2014]
Substrates and products in Bacteria: beta-Asp-Ala + H2O -> Asp + Ala [van der Leij 1986]; beta-Asp-Gln + H2O -> Asp + Gln [van der Leij 1986]; beta-Asp-Gly + H2O -> Asp + Gly [van der Leij 1986]; beta-Asp-Ser + H2O -> Asp + Ser [van der Leij 1986]
Source tissue in Bacteria: feces [van der Leij 1986]
Substrates and products in Colwellia psychrerythraea ATCC BAA-681: beta-Asp-Ala + H2O -> Asp + Ala [Park 2017]; beta-Asp-Gly + H2O -> Asp + Gly [Park 2017]; beta-Asp-His + H2O -> Asp + His [Park 2017]; beta-Asp-Leu + H2O -> Asp + Leu [Park 2017]; beta-Asp-Lys + H2O -> Asp + Lys [Park 2017]
Substrates and products in Escherichia coli K12: energetics of isoaspartyl dipeptidase reaction. Dispersion is included in the modeling of the enzymatic reaction [Zhang 2015]

Enzyme: EC 3.4.19.5: beta-aspartyl-peptidase.
Class: Hydrolases > Acting on peptide bonds (peptidases) > Omega peptidases
Synonyms: ASNase3, asparaginase, asparaginase-like protein 1, asparagine beta-amidohydrolase, ASRGL1, beta-aspartyl dipeptidase, beta-aspartyl peptidase, dipeptidase, beta-aspartyl, EC 3.4.13.10, EcAIII, hASRGL1, IAD, isoaspartyl aminopeptidase, isoaspartyl dipeptidase, isoaspartyl peptidase, isoaspartyl peptidase/L-asparaginase, LlA, Ntn-hydrolase, potassium-independent asparaginase
BRENDA pathways: aspartate and asparagine metabolism
KEGG pathways: Alanine, aspartate and glutamate metabolism; Biosynthesis of secondary metabolites; Cyanoamino acid metabolism
MetaCyc pathways: L-asparagine degradation I; L-asparagine degradation III (mammalian); cyanophycin metabolism; superpathway of L-aspartate and L-asparagine biosynthesis
Protein in Escherichia coli: studied in [Gary 1995, Thoden 2003, Prahl 2004]; iadA (P39377) [Jozic 2003, Marti-Arbona 2005, Zhang 2015]; iaaA (P37595) [Michalska 2005, Michalska 2008]
Names used in Escherichia coli: EcAIII [Prahl 2004]; isoaspartyl peptidase [Prahl 2004]; IAD [Marti-Arbona 2005, Zhang 2015]; isoaspartyl dipeptidase [Marti-Arbona 2005, Zhang 2015]; isoaspartyl aminopeptidase [Michalska 2005]; asparaginase [Michalska 2008]
Protein in Colwellia psychrerythraea: iadA (Q484B6) [Park 2017]
Names used in Colwellia psychrerythraea: CpsIadA [Park 2017]; isoaspartyl aminopeptidase/asparaginase [Park 2017]
Protein in Rattus norvegicus: studied in [Haley 1970]
Protein in Lupinus luteus: Q9ZSD6 (yellow lupin with roots infected with Bradyrhizobium sp.) [Borek 2004]
Names used in Lupinus luteus: asparagine beta-amidohydrolase [Borek 2004]; isoaspartyl peptidase [Borek 2004]; isoaspartyl peptidase/L-asparaginase (UniProt) [Borek 2004]; LlA [Borek 2004]; Ntn-hydrolase [Borek 2004]; potassium-independent asparaginase [Borek 2004]
Protein in Homo sapiens: ASRGL1 (Q7L266) [Cantor 2009]
Names used in Homo sapiens: asparaginase-like protein 1 [Cantor 2009]; hASRGL1 [Cantor 2009]
Protein in Cavia porcellus: studied in [Schalk 2014]
Names used in Cavia porcellus: ASNase3 [Schalk 2014]; ASRGL1 [Schalk 2014]
Protein in Bacteria: enzyme from human faeces, present in healthy individuals, absent in antibiotic-treated patients [van der Leij 1986]
Protein in Colwellia psychrerythraea ATCC BAA-681: iadA (Q484B6) [Park 2017]
Protein in Escherichia coli K12: iadA (P39377) [Zhang 2015]

References:
[Haley 1970] Haley, E.E. beta-Aspartyl peptidase from rat liver (1970), Methods Enzymol., 19, 737-741.
[van der Leij 1986] van der Leij, F.R.; Welling, G.W. Determination of beta-aspartylpeptidase activity in human faeces by high-performance liquid chromatography using pre-column derivatization with phenyl isothiocyanate (1986), J. Chromatogr., 383, 35-42.
[Gary 1995] Gary, J.D.; Clarke, S. Purification and characterization of an isoaspartyl dipeptidase from Escherichia coli (1995), J. Biol. Chem., 270, 4076-4087.
[Jozic 2003] Jozic, D.; Kaiser, J.T.; Huber, R.; Bode, W.; Maskos, K. X-ray Structure of isoaspartyl dipeptidase from E. coli: a dinuclear zinc peptidase evolved from amidohydrolases (2003), J. Mol. Biol., 332, 243-256.
[Thoden 2003] Thoden, J.B.; Marti-Arbona, R.; Raushel, F.M.; Holden, H.M. High-resolution X-ray structure of isoaspartyl dipeptidase from Escherichia coli (2003), Biochemistry, 42, 4874-4882.
[Prahl 2004] Prahl, A.; Pazgier, M.; Hejazi, M.; Lockau, W.; Lubkowski, J. Structure of the isoaspartyl peptidase with L-asparaginase activity from Escherichia coli (2004), Acta Crystallogr. Sect. D, D60, 1173-1176.
[Marti-Arbona 2005] Marti-Arbona, R.; Fresquet, V.; Thoden, J.B.; Davis, M.L.; Holden, H.M.; Raushel, F.M. Mechanism of the reaction catalyzed by isoaspartyl dipeptidase from Escherichia coli (2005), Biochemistry, 44, 7115-7124.
[Michalska 2005] Michalska, K.; Brzezinski, K.; Jaskolski, M. Crystal structure of isoaspartyl aminopeptidase in complex with L-aspartate (2005), J. Biol. Chem., 280, 28484-28491.
[Michalska 2008] Michalska, K.; Hernandez-Santoyo, A.; Jaskolski, M. The mechanism of autocatalytic activation of plant-type L-asparaginases (2008), J. Biol. Chem., 283, 13388-13397.
[Cantor 2009] Cantor, J.R.; Stone, E.M.; Chantranupong, L.; Georgiou, G. The human asparaginase-like protein 1 hASRGL1 is an Ntn hydrolase with beta-aspartyl peptidase activity (2009), Biochemistry, 48, 11026-11031.
[Schalk 2014] Schalk, A.M.; Lavie, A. Structural and kinetic characterization of guinea pig L-asparaginase type III (2014), Biochemistry, 53, 2318-2328.
[Borek 2004] Borek, D.; Michalska, K.; Brzezinski, K.; Kisiel, A.; Podkowinski, J.; Bonthron, D.; Krowarsch, D.; Otlewski, J.; Jaskolski, M. Expression, purification and catalytic activity of Lupinus luteus asparagine beta-amidohydrolase and its Escherichia coli homolog (2004), Eur. J. Biochem., 271, 3215-3226.
[Zhang 2015] Zhang, H.M.; Chen, S.L. Include dispersion in quantum chemical modeling of enzymatic reactions the case of isoaspartyl dipeptidase (2015), J. Chem. Theory Comput., 11, 2525-2535 .
[Park 2017] Park, S.H.; Lee, C.W.; Lee, S.G.; Shin, S.C.; Kim, H.J.; Park, H.; Lee, J.H. Crystal structure and functional characterization of an isoaspartyl dipeptidase (CpsIadA) from Colwellia psychrerythraea strain 34H (2017), PLoS ONE, 12, e0181705 .